exopolysaccharide biosynthesis locus of Staphylococcus epidermidis (PUL0428)
============================================================

Experimentally studied polysaccharide utilization locus (dbCAN-PUL).
Substrate: exopolysaccharide
Direction: biosynthesis
Organism: Staphylococcus epidermidis
Genome: U43366.1, 38-4188
Loci: IcaRADBC
Evidence: transposon mutagenesis, growth assay
PMID: 8809760
CAZyme families: CE4
Paper: Molecular basis of intercellular adhesion in the biofilm-forming Staphylococcus epidermidis. 8809760, Mol Microbiol. 1996 Jun;20(5):1083-91. doi: 10.1111/j.1365-2958.1996.tb02548.x.

The Staphylococcus epidermidis genes icaABC are involved in the synthesis of the polysaccharide intercellular adhesin (PIA), which is located mainly on the cell surface, as shown by immunofluorescence studies with PIA-specific antiserum. PIA was shown to be a linear beta-1,6-linked glucosaminoglycan composed of at least 130 2-deoxy-2-amino-D-glucopyranosyl residues of which 80-85% are N-acetylated, the rest being non-N-acetylated and positively charged. A transposon insertion in the icaABC gene cluster (ica, intercellular adhesion) led to the loss of several traits, such as the ability to form a biofilm on a polystyrene surface, cell aggregation, and PIA production. The mutant could be complemented by transformation with the icaABC-carrying plasmid pCN27. Transfer of pCN27 into the heterologous host Staphylococcus carnosus led to the formation of large cell aggregates, the formation of a biofilm on a glass surface, and PIA expression. The nucleotide sequence of icaABC suggests that the three genes are organized in an operon and that they are co-transcribed from the mapped icaA promoter. IcaA contains four potential transmembrane helices, indicative of a membrane location. The deduced IcaA sequence shows similarity to those of polysaccharide-polymerizing enzymes, the most pronounced being with a Rhizobium meliloti N-acetylglucosaminyltransferase involved in lipo-chitin biosynthesis (22.5% overall identity and 37.4% overall similarity). This similarity suggests that IcaA has N-acetylglucosaminyltransferase activity in the formation of the beta-1, 6-linked N-acetyl-D-glucosaminyl polymer. IcaB is secreted into the medium and contains a typical signal peptide. IcaC is hydrophobic and contains six predicted transmembrane helices distributed over its entire length, typical for an integral membrane protein. Neither IcaB nor IcaC shares similarity with known proteins, and their function is unknown. Inactivation of icaA, icaB, or icaC in pCN27 led to the complete loss of the intercellular adhesion phenotype in S. carnosus, suggesting that all three genes are involved in intercellular adhesion, PIA expression, and translocation.

Genes in order:

icaR, 39-596 (-): signal transduction protein, TetR_N
icaA, 761-1999 (+): transporter, TC 4.D.1.1.2
icaD, 1963-2268 (+)
icaB, 2265-3134 (+): CAZyme, CE4
icaC, 3121-4188 (+): transporter, TC 9.B.97.1.7